MNXR153298: D-Amino acid dehydrogenase

Reaction: D-alanine + FAD + H2O = FADH2 + 2 H(+) + pyruvate + NH4(+)
Mass and charge balanced.
EC numbers: 1.4.99.1 (Transferred entry: 1.4.99.6)

The same reaction in each source database:
- BiGG DAAD (D-Amino acid dehydrogenase): Flavin adenine dinucleotide reduced + Ammonium + Pyruvate = D-Alanine + Flavin adenine dinucleotide oxidized + H2O H2O
- ModelSEED rxn08291 (D-Amino acid dehydrogenase; D-Aminoaciddehydrogenase; DAAD; d-alanine dehydrogenase): H2O + FAD + D-Alanine = NH3 + Pyruvate + FADH2
- VMH DAAD: Water + Flavin adenine dinucleotide oxidized + D-alanine => Ammonium + Pyruvate + Flavin adenine dinucleotide reduced
